MNXR174930: oligopeptide-transporting ATPase

Reaction: H(+) (MNXM1) [side 1] + ADP (MNXM40333) [side 1] + nostocyclamide (MNXM64980) [side 1] + phosphate (MNXM9) [side 1] = ATP (MNXM3) [side 1] + nostocyclamide (MNXM64980) [side 2] + H2O (WATER) [side 1]
Mass and charge balanced. Transport between compartments.
EC numbers: 3.6.3.23 (Transferred entry: 7.4.2.6)

The same reaction in each source database:
- ModelSEED rxn18617 (oligopeptide-transporting ATPase; 3.6.3.23-RXN.ce.metaexp.CPD-10395_CPD-10395; ATP phosphohydrolase (oligopeptide-importing); oligopeptide permease): H2O [inside] + ATP [inside] + nostocyclamide [outside] = ADP [inside] + Phosphate [inside] + H+ [inside] + nostocyclamide [inside]
